Reaction: 2 H(+) (MNXM1) + 2 Reduced-ferredoxins (MNXM681091) + a 1-[(9Z,12Z)-octadecdienoyl]-2-acyl-glycerolipid (MNXM729057) + O2 (MNXM735438) = 2 Oxidized-ferredoxins (MNXM588581) + a 1-[(9Z,12Z,15Z)-octadectrienoyl]-2-acyl-glycerolipid (MNXM729448) + 2 H2O (WATER)
Mass and charge balanced.

The same reaction in each source database:
- ModelSEED: O2 + 2 H+ + 2 Reduced-ferredoxins + 1-Linoleoyl-2-acyl-glycerolipids = 2 H2O + 2 Oxidized-ferredoxins + 1-alpha-Linolenoyl-2-acyl-glycerolipids

Names: sn-1 acyl-lipid omega-3 desaturase (ferredoxin)
EC numbers: 1.14.19.36 (sn-1 acyl-lipid omega-3 desaturase (ferredoxin))
Source identifiers: ModelSEED rxn44897
MetaNetX MNXR185988
